Type: protein
Organism: Homo sapiens

Targets:
- [this protein] up-regulates the activity of STAT1 by binding. PMID 17923090
- [this protein] is a component of ISGF3 complex (complex). PMID 8943351

Regulator: STAT2
Identifier: P52630
Protein name: Signal transducer and activator of transcription 2